ugt1a1 (ZFIN:ZDB-GENE-071004-4)
GO-CAM causal activity model. Organism: Danio rerio.

Annotated activities:
- ugt1a1 has glucuronosyltransferase activity [PMID 24728488]